6-hydroxypicolinate (cpd46672) in ModelSEED biochemistry

formula C6H4NO3, charge -1, mass 138.102; SMILES O=C([O-])c1cccc(=O)[nH]1; InChIKey VRCWSYYXUCKEED-UHFFFAOYSA-M

Synonyms: 6-hydroxypyridine-2-carboxylate

MetaCyc CPD-22505

Formed in:
- H2O + Picolinic acid + Acceptor <=> Donor-H2 + 6-hydroxypicolinate (rxn60517)
Consumed in:
- NADH + O2 + H+ + 6-hydroxypicolinate => H2O + NAD + 3,6-dihydroxypicolinate (rxn59754)